Automatic matches of the figure's words to Homo sapiens gene names (unchecked): WNT1, WNT10B, FZD4, ROR2, CITED2

Caption: Co-expression of the Wnt signaling pathway with CITED2 in spondyloarthritis (SpA). Graphical view of the Wnt pathway identified by studying genes co-expressed at 6 h (H6) with CITED2 in the whole microarray dataset in patients (A) and in controls (B). Numbers and color code (scale on the right side) indicate nonparametric Spearman correlation coefficient of the network's gene with CITED2.
Paper: Monocyte-derived dendritic cells from HLA-B27+ axial spondyloarthritis (SpA) patients display altered functional capacity and deregulated gene expression. Alice Talpin, et al. Arthritis Res Ther. 2014;16(4):417. PMC4292999, F5
Pathway figure: Co-expression of the Wnt signaling pathway with CITED2 in spondyloarthritis (SpA)
